MNXR166312: cyclomaltodextrinase

Reaction: cyclomaltodextrin (MNXM1088920) + H2O (WATER) = linear maltodextrin (MNXM1088930)
Not balanced or not checked.
Compounds:
- cyclomaltodextrin (MNXM1088920; rheaP:14584)
- H2O (WATER; mnx:WATER), H2O, charge 0, SMILES [H]O[H]
- linear maltodextrin (MNXM1088930; rheaP:14707)
EC numbers: 3.2.1.54 (cyclomaltodextrinase)

The same reaction in each source database:
- Rhea 23980: cyclomaltodextrin + H2O = linear maltodextrin
